Curated chemical-gene interactions, Comparative Toxicogenomics Database
Organism: Mesocricetus auratus

Interactions in context:
- [the compound co-treated with Nandrolone co-treated with testosterone undecanoate] results in increased expression of FOS protein (PMID 17113655)
- [the compound co-treated with Nandrolone co-treated with testosterone undecanoate] results in decreased expression of HTR1A protein (PMID 16914188)

Compound: testosterone 17 beta-cypionate (MeSH C016131)
